Regulated entity: CIITA
Type: protein
Organism: Homo sapiens
Identifier: P33076
Protein name: MHC class II transactivator

Curated causal relations that act on it:
1. GSK3B (Glycogen synthase kinase-3 beta) up-regulates CIITA by phosphorylation at Ser373 (VQARLERsSSKSLER).
  Evidence (PMID 17991736; Homo sapiens): Here we report that CIITA represses collagen transcription through a phosphorylation-dependent interaction between its proline/serine/threonine domain and co-repressor molecules such as histone deacetylase (HDAC2) and Sin3B. Mutation of a serine (S373A) in CIITA, within a glycogen synthase kinase 3 (GSK3) consensus site, decreases repression of collagen transcription by blocking interaction with Sin3B
2. MAPK1 (Mitogen-activated protein kinase 1) up-regulates CIITA by phosphorylation at Ser280 (TVHGLPTsPDRPGST).
  Evidence (PMID 15210796; Homo sapiens): We show in this study that the nuclear localized form of ciita is a predominantly phosphorylated form of the protein, whereas cytoplasmic ciita is predominantly unphosphorylated. Novel phosphorylation sites were determined to be located within a region that contains serine residues 286, 288, and 293. Double mutations of these residues increased nuclear ciita, indicating that these sites are not required for nuclear import. Erk1/2-mediated phosphorylation of ciita down-regulates ciita activity by priming it for nuclear export, thus providing a means for cells to tightly regulate the extent of antigen presentation.
  Evidence (PMID 18245089; Homo sapiens): We show in this study that the nuclear localized form of ciita is a predominantly phosphorylated form of the protein, whereas cytoplasmic ciita is predominantly unphosphorylated. Novel phosphorylation sites were determined to be located within a region that contains serine residues 286, 288, and 293. Double mutations of these residues increased nuclear ciita, indicating that these sites are not required for nuclear import. Erk1/2-mediated phosphorylation of ciita down-regulates ciita activity by priming it for nuclear export, thus providing a means for cells to tightly regulate the extent of antigen presentation.
3. MAPK3 (Mitogen-activated protein kinase 3) up-regulates CIITA by phosphorylation at Ser280 (TVHGLPTsPDRPGST).
  Evidence (PMID 17095509; Homo sapiens, T-lymphocyte, macrophage): We found that in these cells, lipopolysaccharide stimulates the expression of mhc ii genes via the activation of erk1/2, which is mediated by toll-like receptor 4. Erk1/2 then phosphorylates the serine at position 357, which is located in a degron of ciita isoform 1 that leads to its monoubiquitylation.
4. IRF2 (Interferon regulatory factor 2) increases the expression of CIITA by transcriptional regulation.
  Evidence (PMID 11464288): In addition to IRF-1, IRF-2, another member of the IRF family, also activates the human CIITA type IV promoter, and IRF-2 cooperates with IRF-1 to activate the promoter in transient transfection assays.
5. STAT1 (Signal transducer and activator of transcription 1-alpha/beta) up-regulates the quantity of CIITA by transcriptional regulation (indirect).
  Evidence (PMID 9551976; Homo sapiens, skeletal muscle): A role for STAT1 in regulation of the CIITA promoter is shown by the rescue of IFN-gamma induction by expression of STAT1 in STAT1-defective U3A cells
6. STAT1 (Signal transducer and activator of transcription 1-alpha/beta) increases the expression of CIITA by transcriptional regulation (indirect).
  Evidence (PMID 19029990; Homo sapiens, macrophage): STAT1 binds as a homodimer to cis elements known as gammaactivated sequences in the promoters of the genes encoding NOS2, the MHC class II transactivator (CIITA) and IL-12, among others.
7. STAT1 (Signal transducer and activator of transcription 1-alpha/beta) up-regulates CIITA by transcriptional regulation.
  Evidence (PMID 21576360; Homo sapiens, skeletal muscle): When IFN-γ binds to its receptor, the receptor-associated protein tyrosine kinases Janus kinase I (JAK1) and JAK2 are activated (37). This leads to the phosphorylation of STAT1, which then dimerizes, translocates to the nucleus, and activates its target promoters, including the pIV promoter of Ciita
8. HDAC2 (Histone deacetylase 2) represses the expression of CIITA by deacetylation.
  Evidence (PMID 19041327; Homo sapiens, macrophage, smooth muscle cell): We report that CIITA and histone deacetylase 2 (HDAC2) interact in smooth muscle cells and macrophages as assayed by co-immunoprecipitations. HDAC2 deacetylates CIITA whereas both the HDAC inhibitor trichostatin A (TSA) and over-expression of HDAC2 interfering RNA increase CIITA acetylation. HDAC2 down-regulates CIITA recruitment to target promoters as evidenced by chromatin immunoprecipitation assays, and suppresses MHC II activation and collagen repression mediated by CIITA in luciferase reporter assays.
9. ERK1/2 (protein family: MAPK3, MAPK1) down-regulates CIITA by phosphorylation.
  Evidence (PMID 18245089; Homo sapiens; inferred from 70% family members): In this study we show that the extracellular signal-regulated kinases 1 and 2 (erk1/2) interact directly with ciita, targeting serine residues in the amino terminus of the protein, including serine 288. These data suggest a model whereby erk1/2-mediated phosphorylation of ciita down-regulates ciita activity by priming it for nuclear export, thus providing a means for cells to tightly regulate the extent of antigen presentation.
10. Gbeta (protein family: GNB5, GNB3, GNB1, GNB2, GNB4) down-regulates CIITA by phosphorylation.
  Evidence (PMID 18245089; Homo sapiens; inferred from 70% family members): In this study we show that the extracellular signal-regulated kinases 1 and 2 (erk1/2) interact directly with ciita, targeting serine residues in the amino terminus of the protein, including serine 288. These data suggest a model whereby erk1/2-mediated phosphorylation of ciita down-regulates ciita activity by priming it for nuclear export, thus providing a means for cells to tightly regulate the extent of antigen presentation.
11. MAPK1 (Mitogen-activated protein kinase 1) down-regulates CIITA by phosphorylation at Ser288 (PDRPGSTsPFAPSAT).
  Evidence (PMID 15210796; Homo sapiens): Erk1/2-mediated phosphorylation of ciita down-regulates ciita activity by priming it for nuclear export, thus providing a means for cells to tightly regulate the extent of antigen presentation.
  Evidence (PMID 18245089; Homo sapiens): Novel phosphorylation sites were determined to be located within a region that contains serine residues 286, 288, and 293. ... Erk1/2-mediated phosphorylation of ciita down-regulates ciita activity by priming it for nuclear export, thus providing a means for cells to tightly regulate the extent of antigen presentation.
12. MAPK3 (Mitogen-activated protein kinase 3) down-regulates CIITA by phosphorylation at Ser288 (PDRPGSTsPFAPSAT).
  Evidence (PMID 18245089; Homo sapiens): In this study we show that the extracellular signal-regulated kinases 1 and 2 (erk1/2) interact directly with ciita, targeting serine residues in the amino terminus of the protein, including serine 288. These data suggest a model whereby erk1/2-mediated phosphorylation of ciita down-regulates ciita activity by priming it for nuclear export, thus providing a means for cells to tightly regulate the extent of antigen presentation.
13. PRKACA (cAMP-dependent protein kinase catalytic subunit alpha) down-regulates the activity of CIITA by phosphorylation at Ser1050 (AASLLRLsLYNNCIC), Ser834 (QELPGRLsFLGTRLT).
  Evidence (PMID 11416140; Homo sapiens, P-388D1 cell): Downregulation of ciita function by protein kinase a (pka)-mediated phosphorylation phosphorylation at ciita serines 834 and 1050 accounts for the inhibitory effects of pka on ciita-driven class ii mhc transcription.
  Evidence (PMID 11416140; Homo sapiens, P-388D1 cell): Downregulation of ciita function by protein kinase a (pka)-mediated phosphorylationphosphorylation at ciita serines 834 and 1050 accounts for the inhibitory effects of pka on ciita-driven class ii mhc transcription.
14. PRDM1 (PR domain zinc finger protein 1) represses the expression of CIITA by transcriptional regulation (indirect).
  Evidence (PMID 12626569; Homo sapiens, B-lymphocyte): The positive regulatory domain i binding factor 1 (prdi-bf1 or blimp-1) protein represses the transcription of specific target genes, including c-myc, the mhc class ii trans-activator, pax-5, and cd23b